Reaction: Peonidin-3-glucoside (MNXM1366648) = Peonidin (MNXM159542)
Not balanced or not checked.
Compounds:
- Peonidin-3-glucoside (MNXM1366648; seedM:cpd08923), C22H22O11, charge 0, SMILES COC1=CC(C2=C(O[C@@H]3O[C@H](CO)[C@@H](O)[C@H](O)[C@H]3O)C=C3C(=O)C=C(O)C=C3O2)=CC=C1O
- Peonidin (MNXM159542; seedM:cpd05631), C16H11ClO6, charge -2, SMILES COC1=CC(C2OC3=CC(=O)C=C([O-])C3=CC2=O)=CC=C1O.[Cl-]

The same reaction in each source database:
- ModelSEED: Peonidin = Peonidin-3-glucoside

Names: RXN-9792.c

Source identifiers: ModelSEED rxn28493
MetaNetX MNXR178351
